Desloratadine H1 Antihistamine Smooth Muscle Relaxation Action Pathway (SMP0174940)

Organism: Homo sapiens
Category: Metabolite Pathway / Drug Action

Description:
Desloratadine is the active metabolite of loratadine. When you take loratadine, your body metabolizes it into desloratadine. Desloratadine is the primary active form that provides the antihistamine effect. Desloratadine has a longer half-life compared to loratadine, meaning it stays in the body for a longer duration and may require less frequent dosing. This can result in a more sustained effect in controlling allergy symptoms. Desloratadine is a long-acting, second-generation, non-sedating tricyclic antihistamine (piperidine derivative) with selective antagonistic properties to peripheral histamine H1-receptors. Desloratadine selectively inhibits H1-receptors primarily located on respiratory smooth muscle cells, vascular endothelial cells, the gastrointestinal tract, and immune cells. Unlike the first-generation antihistamines such as diphenhydramine, desloratadine is a competitive histamine antagonist that does not cross the blood-brain barrier. Therefore, it does not affect the neurons of the central nervous system, thereby preventing daytime somnolence or sedation.

Proteins:
Protein kinase C alpha type (PRKCA, P17252); Myosin light chain kinase, smooth muscle (MYLK, Q15746); Histamine H1 receptor (HRH1, P35367); Voltage-dependent P/Q-type calcium channel subunit alpha-1A (CACNA1A, O00555); Voltage-dependent L-type calcium channel subunit beta-1 (CACNB1, Q02641); Voltage-dependent calcium channel subunit alpha-2/delta-2 (CACNA2D2, Q9NY47); Inositol 1,4,5-trisphosphate receptor type 1 (ITPR1, Q14643); Myosin light chain 3 (MYL3, P08590); Calmodulin-1 (CALM1, P0DP23); Phospholipase; Calmodulin; Kinase

Genes in the diagram:
GNAQ, PLCB1, PPP1CB

Compounds and other labels in the diagram:
Calcium; Desloratadine; diacylglycerol; Histamine; Inhibition; Inositol 1,4,5-trisphosphate; Magnesium; Manganese; Phosphatidylinositol 4,5-bisphosphate; Protein

References:
PMID 29126136, PMID 17139284, PMID 17016423, PMID 26499181, PMID 31194418, PMID 6385987, PMID 7925473, PMID 12508121, PMID 3417683, PMID 3357795, PMID 2789520, PMID 11118617, PMID 10760467, PMID 9628581, PMID 10198165, PMID 8575746, PMID 9160829, PMID 11176968, PMID 10049321